Probable tRNA sulfurtransferase (gene THII, UniProt Q8DYV1, HMDBP12326); also called Sulfur carrier protein ThiS sulfurtransferase, Thiamine biosynthesis protein ThiI, tRNA 4-thiouridine synthase

Organism: Streptococcus agalactiae 2603V/R
EC: 2.8.1.4
Specific function: Catalyzes the ATP-dependent transfer of a sulfur to tRNA to produce 4-thiouridine in position 8 of tRNAs, which functions as a near-UV photosensor. Also catalyzes the transfer of sulfur to the sulfur carrier protein ThiS, forming ThiS-thiocarboxylate. This is a step in the synthesis of thiazole, in the thiamine biosynthesis pathway. The sulfur is donated as persulfide by IscS.
Domains: ThiI (PF02568), THUMP (PF02926)

Pathways:
Biosynthesis of cofactors (map01240); Sulfur relay system (map04122); thiamine diphosphate biosynthesis; Thiamine metabolism (map00730)

Associated metabolites:
4-Thiouridine

Gene Ontology:
Biological process: tRNA thio-modification; thiamine diphosphate biosynthetic process; thiamine biosynthetic process
Cellular component: cytoplasm
Molecular function: ATP binding; tRNA binding; tRNA adenylyltransferase activity; sulfurtransferase activity

References:
PMID 12200547